Regulog: LexA - Rhodospirillales
Species: Rhodospirillales
Database: RegPrecise 3
Biological process: SOS response
Effector: DNA damage
Regulator family: LexA
Regulator type: Transcription factor
Regulation mode: repressor
Genomes: Gluconacetobacter diazotrophicus PAl 5 (6 genes); Azospirillum sp. B510 (6 genes); Rhodospirillum rubrum ATCC 11170 (3 genes); Magnetospirillum magnetotacticum MS-1 (6 genes); Gluconobacter oxydans 621H (5 genes); Magnetospirillum magneticum AMB-1 (5 genes); Granulibacter bethesdensis CGDNIH1 (5 genes); Rhodospirillum centenum SW (5 genes); Acetobacter pasteurianus IFO 3283-01 (6 genes)
Most common sites: GGTTTCGTTTTGTTC, GAACCAAACTAGAAC, GTTCCCGTAATGTTC, GTGCACCAATCGTTC, AAACAAAACGGAATC, GTTTGTTCTTTGTTC

Regulated gene orthologs, most conserved first:
- recA (Recombinase A): 9 of 9 genomes (Gdia_0513, AZL_012130, Rru_A2819, Magn03011075, GOX1522, amb0622, GbCGDNIH1_1384, RC1_0899, APA01_00440)
- lexA (SOS-response repressor and protease LexA (EC 3.4.21.88)): 9 of 9 genomes (Gdia_0145, AZL_016060, Rru_A1898, Magn03009696, GOX2276, amb2866, GbCGDNIH1_0816, RC1_1189, APA01_10940)
- yoaA (DinG family ATP-dependent helicase): 6 of 9 genomes (Gdia_0269, Magn03008981, GOX1904, amb3608, RC1_3311, APA01_17830)
- uvrA (Excinuclease ABC subunit A): 5 of 9 genomes (Gdia_0538, AZL_014850, GbCGDNIH1_1221, RC1_1053, APA01_00110)
- dinB (DNA polymerase IV (EC 2.7.7.7)): 5 of 9 genomes (Rru_A3530, Magn03009220, GOX0844, amb0623, APA01_02490)
- PF04055 (Radical SAM domain protein): 4 of 9 genomes (Gdia_3517, AZL_026530, GbCGDNIH1_1856, RC1_3178)
- rmuC (DNA recombination protein RmuC): 3 of 9 genomes (Magn03010153, amb4124, APA01_09170)
- recG (ATP-dependent DNA helicase RecG (EC 3.6.1.-)): 2 of 9 genomes (Gdia_0107, GOX0056)
- parC (Topoisomerase IV subunit A (EC 5.99.1.-)): 2 of 9 genomes (AZL_018280, GbCGDNIH1_0995)
- dnaB (Replicative DNA helicase (EC 3.6.1.-)): 2 of 9 genomes (AZL_e01730, Magn03007150)
